MNXR199093: reaction in the MetaNetX namespace

Reaction: hyoscyamine aldehyde (MNXM1413283) = (R)-littorine (MNXM5812)
Not balanced or not checked.
Compounds:
- hyoscyamine aldehyde (MNXM1413283; chebi:234345), C17H22NO3, charge 1, SMILES C[NH+]1[C@@H]2CC[C@H]1C[C@@H](OC(=O)[C@H](C=O)C1=CC=CC=C1)C2
- (R)-littorine (MNXM5812; chebi:234341), C17H24NO3, charge 1, SMILES C[NH+]1[C@@H]2CC[C@H]1C[C@@H](OC(=O)[C@H](O)CC1=CC=CC=C1)C2

The same reaction in each source database:
- KEGG R12954: Littorine <=> Hyoscyamine aldehyde
